A KEGG ortholog group

[Pathways]
* Protein processing in endoplasmic reticulum (map04141)

[Functional classification]
* KEGG Orthology (KO) > Brite Hierarchies > Protein families: genetic information processing > Membrane trafficking
* KEGG Orthology (KO) > Brite Hierarchies > Protein families: signaling and cellular processes > Lectins
* Membrane trafficking > Endoplasmic reticulum (ER) - Golgi transport > Forward pathways > ER-Golgi intermediate compartment (ERGIC) proteins
* Lectins > L-type lectins

This ortholog is lectin, mannose-binding 2.
KEGG ortholog K10082
Symbol: LMAN2, VIP36

[Genes in model organisms]
* Homo sapiens (human): LMAN2
* Mus musculus (house mouse): Lman2
* Drosophila melanogaster (fruit fly): CG5510
* Caenorhabditis elegans (nematode): ile-2
* Rattus norvegicus (rat): Lman2
* Danio rerio (zebrafish): lman2
* Schizosaccharomyces pombe (fission yeast): SPOM_SPCC126.08C

[Cross-references]
* GO: 0005537

[References]
* Nawa D et al. Stable interaction of the cargo receptor VIP36 with molecular chaperone BiP. Glycobiology 17:913-21 (2007) doi:10.1093/glycob/cwm067
* Hara-Kuge S et al. Involvement of VIP36 in intracellular transport and secretion of glycoproteins in polarized Madin-Darby canine kidney (MDCK) cells. J Biol Chem 277:16332-9 (2002) doi:10.1074/jbc.M112188200
